Aging-induced mitochondrial dysfunction via reactive oxygen species (ROS) overproduction
Impacts of aging and fluid shear stress on vascular endothelial metabolism and atherosclerosis development. Wei-Li Wang, et al. J Biomed Sci. 2025;32(NA). PMC12403445, F5

Aging-induced mitochondrial dysfunction via reactive oxygen species (ROS) overproduction. This figure illustrates how aging directly impacts mitochondrial function, leading to dysregulated mitochondrial respiration (TCA cycle and OXPHOS) and an overproduction of reactive oxygen species (ROS). The escalating ROS levels promote oxidative stress, which broadly impairs mitochondrial dynamics and quality control. Specifically, oxidative stress exerts inhibitory effects on crucial processes: it suppresses mitochondria biogenesis by inhibiting the AMPK/PGC-1α pathway, and it contributes to mitochondria fragmentation through its influence on dynamin-related protein 1 (DRP1). Furthermore, oxidative stress potentially impairs mitophagy, a vital quality control process regulated by proteins like PINK1/Parkin

Automatic matches of the figure's words to Homo sapiens gene names (unchecked): ATP8A2, PRKAA1, PRKAA2, PRKAB1, PRKAB2, PRKAG1, PRKAG2, PRKAG3, CRMP1, UTRN, DENR, DNM1L, DAPK2, PPARGC1A, PINK1
